XB-ART-48752:IRE1α is essential for Xenopus pancreas development.PMID:24683410
Organism: Xenopus laevis
Type: Gene Ontology causal activity model
Gene products: ern1.L, xbp1.L

Activities:
1. RNA endonuclease activity, enabled by ern1.L [sequence orthology: PMID 24683410]
   input: xbp1.L [PMID 24683410]
   occurs in: cytoplasm [PMID 24683410]
   part of: pancreas development (part of embryonic digestive tract morphogenesis) [PMID 24683410]

2. activity of xbp1.L [morpholino experiment: PMID 24683410]
   is causally upstream of or within pancreas development [morpholino experiment: PMID 24683410]